# Lysine metabolism

Organism: Mus musculus
Source: MitoCarta3.0 (Rath et al. 2021, PMID:33174596)

Members (16):
- Aadat (aminoadipate aminotransferase): (matrix)
- Aass (aminoadipate-semialdehyde synthase): (matrix)
- Acaa2 (acetyl-CoA acyltransferase 2): (matrix)
- Acat1 (acetyl-Coenzyme A acetyltransferase 1): (matrix)
- Aldh7a1 (aldehyde dehydrogenase family 7, member A1): (matrix)
- Dhtkd1 (dehydrogenase E1 and transketolase domain containing 1): (matrix)
- Dld (dihydrolipoamide dehydrogenase): (matrix)
- Dlst (dihydrolipoamide S-succinyltransferase): (matrix)
- Echs1 (enoyl Coenzyme A hydratase, short chain, 1, mitochondrial): (matrix)
- Etfa (electron transferring flavoprotein, alpha polypeptide): (matrix)
- Etfb (electron transferring flavoprotein, beta polypeptide): (matrix)
- Etfdh (electron transferring flavoprotein, dehydrogenase): (inner membrane)
- Gcdh (glutaryl-Coenzyme A dehydrogenase): (matrix)
- Hadh (hydroxyacyl-Coenzyme A dehydrogenase): (matrix)
- Hadhb (hydroxyacyl-CoA dehydrogenase trifunctional multienzyme complex subunit beta): (inner membrane)
- Slc25a29 (solute carrier family 25 (mitochondrial carrier, palmitoylcarnitine transporter), member 29): (inner membrane)

Parent terms: is a Amino acid metabolism
